A lipid-related gene of Homo sapiens (LIPID MAPS Proteome Database).

EC Number: 1.1.1.-
Summary: This gene encodes an enzyme which is involved in the initial stages of the synthesis of bile acids from cholesterol and a member of the short-chain dehydrogenase/reductase superfamily. The encoded protein is a membrane-associated endoplasmic reticulum protein which is active against 7-alpha hydrosylated sterol substrates. Mutations in this gene are associated with a congenital bile acid synthesis defect which leads to neonatal cholestasis, a form of progressive liver disease. Multiple transcript variants encoding different isoforms have been found for this gene. [provided by RefSeq, Dec 2008]
Catalytic Activity: 3-beta-hydroxy-Delta(5)-steroid + NAD(+) = 3- oxo-Delta(5)-steroid + NADH.
Catalytic Activity: Cholest-5-ene-3-beta,7-alpha-diol + NAD(+) = 7-alpha-hydroxycholest-4-en-3-one + NADH.
Disease: Congenital bile acid synthesis defect 1 (CBAS1) [MIM
Function: The 3-beta-HSD enzymatic system plays a crucial role in the biosynthesis of all classes of hormonal steroids. HSD VII is active against four 7-alpha-hydroxylated sterols. Does not metabolize several different C(19/21) steroids as substrates. Involved in bile acid synthesis.
Pathway: Lipid metabolism; steroid biosynthesis.
Similarity: Belongs to the 3-beta-HSD family.
Subcellular Location: Endoplasmic reticulum membrane; Multi-pass membrane protein.
KEGG pathways: Primary bile acid biosynthesis
BioCyc pathways: bile acid biosynthesis, neutral pathway
Reactome pathways: Synthesis of bile acids and bile salts via 27-hydroxycholesterol
GO function: 3-beta-hydroxy-delta5-steroid dehydrogenase activity (NAS); cholest-5-ene-3-beta,7-alpha-diol 3-beta-dehydrogenase activity (IEA)
GO process: bile acid biosynthetic process (TAS); bile acid metabolic process (TAS); small molecule metabolic process (TAS)
GO component: endoplasmic reticulum membrane (TAS); integral component of membrane (IEA)
Domains: 3-beta hydroxysteroid dehydrogenase/isomerase; NAD(P)-binding domain

Together, these records describe HSD3B7, hydroxy-delta-5-steroid dehydrogenase, 3 beta- and steroid delta-isomerase 7 (Homo sapiens).